Ortholog: cationic peptide transport system permease protein
KEGG ortholog K19227
Symbol: sapB

Pathways
  Cationic antimicrobial peptide (CAMP) resistance (map01503)
  ABC transporters (map02010)

Functional classification
  KEGG Orthology (KO) > Brite Hierarchies > Protein families: signaling and cellular processes > Transporters
  Transporters > ABC transporters, prokaryotic type > Peptide and nickel transporters > Cationic peptide transporter

Genes in model organisms
  Escherichia coli K-12 MG1655: sapB

Cross-references
  COG: COG0601
  TC: 3.A.1.5.5 3.A.1.5.42 3.A.1.5.44

References
  Shelton CL et al. Sap transporter mediated import and subsequent degradation of antimicrobial peptides in Haemophilus. PLoS Pathog 7:e1002360 (2011) doi:10.1371/journal.ppat.1002360
  Harms C et al. Identification of the ABC protein SapD as the subunit that confers ATP dependence to the K+-uptake systems Trk(H) and Trk(G) from Escherichia coli K-12. Microbiology 147:2991-3003 (2001) doi:10.1099/00221287-147-11-2991
